Streptamine 4-phosphate
KEGG compound C03433

Properties
* Formula: C6H15N2O7P
* Exact mass: 258.0617
* Mol weight: 258.1663

Cross-references
* PubChem: 6260
* ChEBI: 9278
* NIKKAJI: J2.742.573I
